Pathway figure: Multiple Drug Resistance-Associated Protein 4 (MRP4), Prostaglandin Transporter (PGT), and 15-Hydroxyprostaglandin Dehydrogenase (15-PGDH) as Determinants of PGE2 Levels in Cancer
Paper: Multiple Drug Resistance-Associated Protein 4 (MRP4), Prostaglandin Transporter (PGT), and 15-Hydroxyprostaglandin Dehydrogenase (15-PGDH) as Determinants of PGE2 Levels in Cancer. Tyler J. Kochel, et al. Prostaglandins Other Lipid Mediat. ;0:99-103. PMC4385402, F1

Caption: The cyclooxygenase-2 (COX-2) enzyme is the rate-limiting step in the production of prostaglandin E2 (PGE2) from arachidonic acid. PGE2 is exported from the cell via multiple drug resistance-associated protein 4 (MRP4). In an autocrine or paracrine manner, extracellular PGE2 binds any of its four cognate EP receptors, EP1-4, and initiates diverse signaling pathways via activation of G-proteins. Alternatively, PGE2 is imported via the prostaglandin transporter (PGT) and inactivated by 15-hydroxyprostaglandin dehydrogenase (15-PGDH). The bold arrows indicate members of this pathway up-regulated in cancer while the dotted arrows indicate members of this pathway down-regulated in cancer.
